Possible Mus musculus genes, matched automatically to the figure's text: tb, tor, ras

Caption: Transferrin endocytosis and signaling pathways in protozoan parasites. (A) Trafficking and insertion of membrane vesicles. The Tf-TfR complex is endocytosed in clathrin coated vesicles in T. brucei and E. histolytica but in noncoated vesicles in T. cruzi. The monomeric G proteins, Rabs, play a role in controlling the trafficking and insertion of new vesicles into endosomes or with endocytic recycling endosomes (ERCs) that recycle the receptor in T. brucei and Leishmania; in the case of T. cruzi, the receptor is not recycled back to the membrane. (B) Inositol-1,4,5-triphosphate and diacylglycerol signaling pathway. In T. brucei and Leishmania, TfR activation stimulates the formation of InsP3 and DAG through the action of GPI-PLC. Insp3 produces Ca2+ release from the endoplasmic reticulum to stimulate cell proliferation. Ca2+ in the cytoplasm binds to calmodulin (CaM) and translocates into the nucleus. DAG activates PKC, which then phosphorylates proteins that generate a specific response. (C) MAPK signaling pathway. TfR activated by Tf binding results in phosphorylation of MAPK, which has a central role in cell proliferation, and phosphorylation of the ERK1/2 kinases, which then translocate into the nucleus to activate transcription factors. These types of kinases are described in E. histolytica, T. brucei, and Leishmania. (D) Growth factor signaling pathway through TOR. Active PI3K takes information to TOR complexes that regulate protein synthesis by phosphorylation. TOR kinase functions are well conserved in eukaryotes with some differences in cellular localization in T. brucei and T. cruzi.
Paper: Transferrin: Endocytosis and Cell Signaling in Parasitic Protozoa. Magda Reyes-López, et al. Biomed Res Int. 2015;2015:641392. PMC4450279, Figure 1
Pathway figure: Transferrin endocytosis and signaling pathways in protozoan parasites
